MNXR144017: N6-(delta2-isopentenyl)-adenosine 5'-monophosphate phosphoribohydrolase

Reaction: alpha-D-ribofuranose 5-phosphate (MNXM1363910) + N(6)-dimethylallyladenine (MNXM727256) = 2 H(+) (MNXM1) + N(6)-(dimethylallyl)adenosine 5'-phosphate (MNXM2134) + H2O (WATER)
Mass and charge balanced.
EC numbers: 3.2.2; 3.2.2.-; 3.2.2.n1 (cytokinin riboside 5'-monophosphate phosphoribohydrolase)

The same reaction in each source database:
- MetaCyc RXN-4313: N6-prenyladenosine 5'-phosphate + H2O => D-ribofuranose 5-phosphate + N6-dimethylallyladenine
- Rhea 48560: N(6)-(dimethylallyl)adenosine 5'-phosphate + H2O = N(6)-dimethylallyladenine + D-ribose 5-phosphate
- ModelSEED rxn23924 (N6-(delta2-isopentenyl)-adenosine 5'-monophosphate phosphoribohydrolase; RXN-4313.c): H2O + Isopentenyl-AMP = ribose-5-phosphate + N6-Dimethylallyladenine
